Pathway: tRNA modification
Organism: Staphylococcus aureus (strain NCTC 8325 / PS 47)

Class: tRNA modification

Member: tRNA (mnm(5)s(2)U34)-methyltransferase, gene mnmM (SAOUHSC_01878), UniProt Q2FXG9, EC 2.1.1.61
  5-aminomethyl-2-thiouridine(34) in tRNA + S-adenosyl-L-methionine => 5-methylaminomethyl-2-thiouridine(34) in tRNA + S-adenosyl-L-homocysteine + H(+) [RHEA:19569] PMID:36762482
  Evidence for the pathway: experimental (PMID:36762482)
